A mathematical model (Eukaryota)

Compartments: compartment_1 (size 1)

Species
- TF: initial 0; UniProt P13726 F3
- TF_VII: initial 0; UniProt P08709 F7; UniProt P13726 F3
- VII: initial 1e-08; UniProt P08709 F7
- TF_VIIa: initial 0; UniProt P08709 F7; UniProt P13726 F3
- VIIa: initial 1e-10; UniProt P08709 F7
- Xa: initial 9.4e-11; UniProt P00742 F10
- IIa: initial 1e-09; UniProt P00734 F2
- TF_VIIa_X: initial 0; UniProt P00742 F10; UniProt P08709 F7; UniProt P13726 F3
- X: initial 1.6e-07; UniProt P00742 F10
- TF_VIIa_Xa: initial 0; UniProt P00742 F10; UniProt P08709 F7; UniProt P13726 F3
- IX: initial 9e-08; UniProt P00740 F9
- TF_VIIa_IX: initial 0; UniProt P00740 F9; UniProt P08709 F7; UniProt P13726 F3
- IXa: initial 2.1e-10; UniProt P00740 F9
- II: initial 1.4e-06; UniProt P00734 F2
- VIII: initial 7e-10; UniProt P00451 F8
- VIIIa: initial 0; UniProt P00451 F8
- IXa_VIIIa: initial 0; UniProt P00451 F8; UniProt P00740 F9
- IXa_VIIIa_X: initial 0; UniProt P00742 F10; UniProt P00451 F8; UniProt P00740 F9
- VIIIa1_L: initial 0; UniProt P00451 F8
- VIIIa2: initial 0; UniProt P00451 F8
- V: initial 2e-08; UniProt P12259 F5
- Va: initial 0; UniProt P12259 F5
- Xa_Va: initial 0; UniProt P12259 F5; UniProt P00742 F10
- Xa_Va_II: initial 0; UniProt P00734 F2; UniProt P12259 F5; UniProt P00742 F10
- mIIa: initial 0; UniProt P00734 F2
- TFPI: initial 2.5e-09; UniProt P10646 TFPI
- Xa_TFPI: initial 0; UniProt P10646 TFPI; UniProt P00742 F10
- TF_VIIa_Xa_TFPI: initial 0; UniProt P10646 TFPI; UniProt P00742 F10; UniProt P08709 F7; UniProt P13726 F3
- ATIII: initial 3.4e-06; UniProt P01008 SERPINC1
- Xa_ATIII: initial 0; UniProt P01008 SERPINC1; UniProt P00742 F10
- mIIa_ATIII: initial 0; UniProt P00734 F2; UniProt P01008 SERPINC1
- IXa_ATIII: initial 0; UniProt P00740 F9; UniProt P01008 SERPINC1
- IIa_ATIII: initial 0; UniProt P00734 F2; UniProt P01008 SERPINC1
- TF_VIIa_ATIII: initial 0; UniProt P13726 F3; UniProt P08709 F7; UniProt P01008 SERPINC1

Reactions
1. R1: TF + VII <=> TF_VII
   rate = compartment_1 * (k2 * TF * VII - k1 * TF_VII)
2. R2: TF + VIIa <=> TF_VIIa
   rate = compartment_1 * (k4 * TF * VIIa - k3 * TF_VIIa)
3. R3: TF_VIIa + VII => TF_VIIa + VIIa
   rate = compartment_1 * k5 * TF_VIIa * VII
4. R4: Xa + VII => Xa + VIIa
   rate = compartment_1 * k6 * Xa * VII
5. R5: IIa + VII => IIa + VIIa
   rate = compartment_1 * k7 * IIa * VII
6. R6: TF_VIIa + X <=> TF_VIIa_X
   rate = compartment_1 * (k9 * TF_VIIa * X - k8 * TF_VIIa_X)
7. R7: TF_VIIa + Xa <=> TF_VIIa_Xa
   rate = compartment_1 * (k12 * TF_VIIa * Xa - k11 * TF_VIIa_Xa)
8. R8: TF_VIIa + IX <=> TF_VIIa_IX
   rate = compartment_1 * (k14 * TF_VIIa * IX - k13 * TF_VIIa_IX)
9. R9: Xa + II => Xa + IIa
   rate = compartment_1 * k16 * Xa * II
10. R10: IIa + VIII => IIa + VIIIa
   rate = compartment_1 * k17 * IIa * VIII
11. R11: IXa + VIIIa <=> IXa_VIIIa
   rate = compartment_1 * (k19 * IXa * VIIIa - k18 * IXa_VIIIa)
12. R12: IXa_VIIIa + X <=> IXa_VIIIa_X
   rate = compartment_1 * (k21 * IXa_VIIIa * X - k20 * IXa_VIIIa_X)
13. R13: VIIIa <=> VIIIa1_L + VIIIa2
   rate = compartment_1 * (k24 * VIIIa - k23 * VIIIa1_L * VIIIa2)
14. R14: IXa_VIIIa_X => VIIIa1_L + VIIIa2 + X + IXa
   rate = compartment_1 * k25 * IXa_VIIIa_X
15. R15: IXa_VIIIa => VIIIa1_L + VIIIa2 + IXa
   rate = compartment_1 * k25 * IXa_VIIIa
16. R16: IIa + V => IIa + Va
   rate = compartment_1 * k26 * IIa * V
17. R17: Xa + Va <=> Xa_Va
   rate = compartment_1 * (k28 * Xa * Va - k27 * Xa_Va)
18. R18: Xa_Va + II <=> Xa_Va_II
   rate = compartment_1 * (k30 * Xa_Va * II - k29 * Xa_Va_II)
19. R19: mIIa + Xa_Va => IIa + Xa_Va
   rate = compartment_1 * k32 * mIIa * Xa_Va
20. R20: Xa + TFPI <=> Xa_TFPI
   rate = compartment_1 * (k34 * Xa * TFPI - k33 * Xa_TFPI)
21. R21: TF_VIIa_Xa + TFPI <=> TF_VIIa_Xa_TFPI
   rate = compartment_1 * (k36 * TF_VIIa_Xa * TFPI - k35 * TF_VIIa_Xa_TFPI)
22. R22: TF_VIIa + Xa_TFPI => TF_VIIa_Xa_TFPI
   rate = compartment_1 * k37 * TF_VIIa * Xa_TFPI
23. R23: Xa + ATIII => Xa_ATIII
   rate = compartment_1 * k38 * Xa * ATIII
24. R24: mIIa + ATIII => mIIa_ATIII
   rate = compartment_1 * k39 * mIIa * ATIII
25. R25: IXa + ATIII => IXa_ATIII
   rate = compartment_1 * k40 * IXa * ATIII
26. R26: IIa + ATIII => IIa_ATIII
   rate = compartment_1 * k41 * IIa * ATIII
27. R27: TF_VIIa + ATIII => TF_VIIa_ATIII
   rate = compartment_1 * k42 * TF_VIIa * ATIII
28. R6b: TF_VIIa_X => TF_VIIa_Xa
   rate = compartment_1 * k10 * TF_VIIa_X
29. R8b: TF_VIIa_IX => TF_VIIa + IXa
   rate = compartment_1 * k15 * TF_VIIa_IX
30. R12b: IXa_VIIIa_X => IXa_VIIIa + Xa
   rate = compartment_1 * k22 * IXa_VIIIa_X
31. R18b: Xa_Va_II => Xa_Va + mIIa
   rate = compartment_1 * k31 * Xa_Va_II
32. R28: IXa + X => IXa + Xa
   rate = compartment_1 * k43 * IXa * X
33. R29: mIIa + V => mIIa + Va
   rate = compartment_1 * k44 * mIIa * V

Rules and equations
- IIa_plus_1_2mIIa = IIa + 1.2 * mIIa

Parameters
k1 = 0.0031; k2 = 3.2e+06; k3 = 0.0031; k4 = 2.3e+07; k5 = 440000; k6 = 1.3e+07; k7 = 23000; k8 = 1.05; k9 = 2.5e+07; k10 = 6; k11 = 19; k12 = 2.2e+07
k13 = 2.4; k14 = 1e+07; k15 = 1.8; k16 = 7500; k17 = 2e+07; k18 = 0.005; k19 = 1e+07; k20 = 0.001; k21 = 1e+08; k22 = 8.2; k23 = 22000; k24 = 0.006
k25 = 0.001; k26 = 2e+07; k27 = 0.2; k28 = 4e+08; k29 = 103; k30 = 1e+08; k31 = 63.5; k32 = 1.5e+07; k33 = 0.00036; k34 = 900000; k35 = 0.00011; k36 = 3.2e+08
k37 = 5e+07; k38 = 1500; k39 = 7100; k40 = 490; k41 = 7100; k42 = 230; k43 = 5700; k44 = 3e+06

This is Butenas2004_BloodCoagulation (BioModels BIOMD0000000362).

Organism: Eukaryota
Publication: PMID 15039440
Annotated as: GO:0007596

Publication: The significance of circulating factor IXa in blood. | Butenas S, Orfeo T, Gissel MT, Brummel KE, Mann KG | The Journal of biological chemistry , 5/ 2004 , Volume 279 , pages: 22875-22882 , PubMed ID: 15039440 | Department of Biochemistry, University of Vermont, Burlington, Vermont 05405-0068, USA. | The presence of activation peptides (AP) of the vitamin K-dependent proteins in the phlebotomy blood of human subjects suggests that active serine proteases may circulate in blood as well. The goal of the current study was to evaluate the influence of trace amounts of key coagulation proteases on tissue factor-independent thrombin generation using three models of coagulation. With procoagulants and select coagulation inhibitors at mean physiological concentrations, concentrations of factor IXa, factor Xa, and thrombin were set either equal to those of their AP or to values that would result based upon the rates of AP/enzyme generation and steady state enzyme inhibition. In the latter case, numerical simulation predicts that sufficient thrombin to produce a solid clot would be generated in approximately 2 min. Empirical data from the synthetic plasma suggest clotting times of 3-5 min, which are similar to that observed in contact pathway-inhibited whole blood (4.3 min) initiated with the same concentrations of factors IXa and Xa and thrombin. Numerical simulations performed with the concentrations of two of the enzymes held constant and one varied suggest that the presence of any pair of enzymes is sufficient to yield rapid clot formation. Modeling of states (numerical simulation and whole blood) where only one circulating protease is present at steady state concentration shows significant thrombin generation only for factor IXa. The addition of factor Xa and thrombin has little effect (if any) on thrombin generation induced by factor IXa alone. These data indicate that 1) concentrations of active coagulation enzymes circulating in vivo are significantly lower than can be predicted from the concentrations of their AP, and 2) expected trace amounts of factor IXa can trigger thrombin generation in the absence of tissue factor.